Probable kynurenine formamidase (BNA7, YDR428C, UniProt Q04066); also called Biosynthesis of nicotinic acid protein 7, Probable N-formylkynurenine formamidase

Organism: Saccharomyces cerevisiae S288C
EC: 3.5.1.9
Location: Cytoplasmic
General function: Involved in hydrolase activity
Specific function: Catalyzes the hydrolysis of N-formyl-L-kynurenine to L- kynurenine, the second step in the conversion of tryptophan to nicotinic acid, NAD(H) and NADP(H)

Reactions
N'-Formylkynurenine + water => Formic acid + hydron + L-Kynurenine

Pathways
NAD metabolism (PW002421); Tryptophan metabolism (PW002442); Glyoxylate and dicarboxylate metabolism (ec00630); Tryptophan metabolism (ec00380)

Metabolites
N'-Formylkynurenine; 2-Aminobenzoic acid; L-Kynurenine; Formic acid; N-Formyl-L-kynurenine; N-Formylanthranilic acid; hydron; water

Gene Ontology
Function: catalytic activity; hydrolase activity
Process: metabolic process

References
PMID 9169867, PMID 14645503, PMID 15665377, PMID 17330950, PMID 18205391, PMID 18407956, PMID 15624212